ethylmalonyl-CoA pathway

Source: MetaCyc pathway diagram

Processes:
1. 2 acetyl-CoA <=> acetoacetyl-CoA + coenzyme A
   catalysed by: AtoB (inhibited by acetoacetyl-CoA); Thl (inhibited by iodoacetamide, butanoyl-CoA, ATP, 5,5'-dithio-bis-2-nitrobenzoate, coenzyme A); acetoacetyl-CoA thiolase; acetyl-CoA acetyltransferase; BktB; cytosolic acetyl-CoA acetyltransferase; mitochondrial acetyl-CoA acetyltransferase (needs or is activated by Na+ [mitochondrial matrix], K+ [mitochondrial matrix]); PhaA; acetyl-CoA C-acetyltransferase; Erg10; MvaE (inhibited by coenzyme A); PhbA
2. NADPH + acetoacetyl-CoA + H+ => NADP+ + (3R)-3-hydroxybutanoyl-CoA
   catalysed by: PhaB; 3-hydroxybutyryl-CoA dehydrogenase (inhibited by p-chloromercuribenzoate); PhbB
3. (3R)-3-hydroxybutanoyl-CoA => H2O + crotonyl-CoA
   catalysed by: PaaZ
4. CO2 + NADPH + crotonyl-CoA <=> (2S)-ethylmalonyl-CoA + NADP+
   catalysed by: Ccr
5. (2S)-ethylmalonyl-CoA => (2R)-ethylmalonyl-CoA
   catalysed by: Epi
6. (2R)-ethylmalonyl-CoA => (2S)-methylsuccinyl-CoA
   catalysed by: Ecm
7. (2S)-methylsuccinyl-CoA + an oxidized electron-transfer flavoprotein + H+ => 2-methylfumaryl-CoA + a reduced electron-transfer flavoprotein
   catalysed by: Mcd
8. 2-methylfumaryl-CoA + H2O <=> (2R,3S)-β-methylmalyl-CoA
   catalysed by: Mch
9. (2R,3S)-β-methylmalyl-CoA <=> propanoyl-CoA + glyoxylate
   catalysed by: L-malyl-CoA/β-methylmalyl-CoA lyase; β-methylmalyl-CoA lyase / malyl-CoA lyase; MclA (needs or is activated by Mg2+); Mcl
10. glyoxylate + acetyl-CoA <=> (S)-malyl-CoA
   catalysed by: β-methylmalyl-CoA lyase / malyl-CoA lyase (needs or is activated by Mn2+); MclA (needs or is activated by Mg2+); MclA (needs or is activated by Mg2+) (inhibited by (R)-malyl-CoA); L-malyl-CoA/β-methylmalyl-CoA lyase; Mcl; AceB
11. (S)-malyl-CoA + ADP + phosphate => coenzyme A + (S)-malate + ATP

Identifier: PWY-5741
